ABVD protocol
Homo sapiens, Comparative Toxicogenomics Database, MeSH C034632

ABVD protocol results in increased expression of protein:
- FSHB (PMID 17515571)
- LHB (PMID 17965791)

Interactions in context:
- [MOPP protocol co-treated with ABVD protocol] affects the expression of FSHB protein (PMID 14752856)
